FST: innate immunity interactions
Curated in InnateDB. Organism: Homo sapiens.

- FST interacts with GLI2 (transcriptional regulation; FST dna). chromatin immunoprecipitation assay, keratinocyte, keratinocyte cell line, PMID 18319260